A compound

[Properties]
  Formula: C5H10N6O2
  Exact mass: 186.0865
  Mol weight: 186.17

This compound is Dinitrosopentamethylenetetramine.
KEGG compound C19409

[Cross-references]
  CAS: 101-25-7
  PubChem: 124490081
  ChEBI: 82457
